Organism: Homo sapiens

Complexes listed under this subunit:
- [this subunit] x4 [PDB; PDB:2nlh, PDB:1ijv, PDB:2nlb, PDB:2nle, PDB:2nld, PDB:2nlc, PDB:2nlp, PDB:2nlg]

Subunit: DEFB1